Reaction: L-2-aminoadipate + H(+) + NADPH = NADP(+) + L-1-piperideine-6-carboxylate + 2 H2O
Mass and charge balanced.
Compounds:
- L-2-aminoadipate (MNXM1368894; chebi:58672), C6H10NO4, charge -1, SMILES [NH3+][C@@H](CCCC(=O)[O-])C(=O)[O-]
- H(+) (MNXM1; mnx:PROTON), H, charge 1, SMILES [H+]
- NADPH (MNXM738702; chebi:57783), C21H26N7O17P3, charge -4, SMILES NC(=O)C1=CN([C@@H]2O[C@H](COP(=O)([O-])OP(=O)([O-])OC[C@H]3O[C@@H](N4C=NC5=C4N=CN=C5N)[C@H](OP(=O)([O-])[O-])[C@@H]3O)[C@@H](O)[C@H]2O)C=CC1
- NADP(+) (MNXM5; chebi:58349), C21H25N7O17P3, charge -3, SMILES NC(=O)C1=CC=C[N+]([C@@H]2O[C@H](COP(=O)([O-])OP(=O)([O-])OC[C@H]3O[C@@H](N4C=NC5=C4N=CN=C5N)[C@H](OP(=O)([O-])[O-])[C@@H]3O)[C@@H](O)[C@H]2O)=C1
- L-1-piperideine-6-carboxylate (MNXM748; chebi:58769), C6H8NO2, charge -1, SMILES O=C([O-])[C@@H]1CCCC=N1
- H2O (WATER; mnx:WATER), H2O, charge 0, SMILES [H]O[H]

The same reaction in each source database:
- KEGG: (S)-2,3,4,5-Tetrahydropyridine-2-carboxylate + NADP+ + 2 H2O <=> L-2-Aminoadipate + NADPH + H+
- Rhea: L-1-piperideine-6-carboxylate + NADP(+) + 2 H2O = L-2-aminoadipate + NADPH + H(+)
- ModelSEED: 2 H2O + NADP + delta1-Piperideine-6-L-carboxylate = NADPH + H+ + L-2-Aminoadipate

Names: RXN-10855.c.metaexp.NADP_NADPH; L-aminoadipate-semialdehyde dehydrogenase
EC numbers: 1.2.1.31 (L-aminoadipate-semialdehyde dehydrogenase)
Source identifiers: KEGG R11232, Rhea 49480, ModelSEED rxn37033
MetaNetX MNXR114530
